Immune Oncology Model (SBML model, repository popellab/SPQSP_PDAC) (part 2 of 5)

41. Reaction_41: (nothing) => nCD8 [V_LN]
   rate = mw17f35cbc_a5e4_433d_8564_ab05c4e8b32e / mwce0bc194_a330_4021_ae3b_1130f9246799 * mwd094f351_6fdd_4852_abd6_c6c02b958f75 / (mw544f84ce_6d6f_4f20_8d8f_dd658d15647b / mwce0bc194_a330_4021_ae3b_1130f9246799 + mwd094f351_6fdd_4852_abd6_c6c02b958f75)
   Naive T cell proliferation in the TDLN compartment
42. Reaction_42: nCD8 [V_P] => (nothing)
   rate = mw7466cc05_e0ee_4e80_9923_244aee561064 * mw5529a78d_da41_4a8b_a6b3_df7d31abfefd
   Naive T cell death in the peripheral compartment
43. Reaction_43: nCD8 [V_C] => (nothing)
   rate = mw7466cc05_e0ee_4e80_9923_244aee561064 * mw607b7d04_b001_417d_b5c9_10e8ccd9142e
   Naive T cell death in the central compartment
44. Reaction_44: nCD8 [V_LN] => (nothing)
   rate = mw7466cc05_e0ee_4e80_9923_244aee561064 * mwd094f351_6fdd_4852_abd6_c6c02b958f75
   Naive T cell death in the TDLN compartment
45. Reaction_45: nCD8 [V_C] => nCD8 [V_P]
   rate = mw985259f1_057e_48e3_b01f_1bffa4d3afb2 * mw607b7d04_b001_417d_b5c9_10e8ccd9142e
   Naive T cell entry into the peripheral compartment
46. Reaction_46: nCD8 [V_P] => nCD8 [V_C]
   rate = mw68437a7d_f246_43ee_ad8a_97737301c9ab * mw5529a78d_da41_4a8b_a6b3_df7d31abfefd
   Naive T cell exit from the peripheral compartment
47. Reaction_47: nCD8 [V_C] => nCD8 [V_LN]
   rate = mw23b8a5ce_1e3f_4c3e_b2df_b6fa3e5b417d * mw607b7d04_b001_417d_b5c9_10e8ccd9142e
   Naive T cell entry into the lymph node
48. Reaction_48: nCD8 [V_LN] => nCD8 [V_C]
   rate = mwf28417b5_5350_464b_bdd8_f2b7b3e12a08 * mwd094f351_6fdd_4852_abd6_c6c02b958f75
   Naive T cell exit from the lymph node
49. Reaction_49: nCD8 [V_LN] => (nothing)
   rate = mw19cbfb94_b7ff_47f9_88d0_e96f9d95c7a0 * mw04031d5a_c8fe_4f7c_9ff4_ba18bac3ff6d * mw2e3d567d_6057_4c71_9e63_964d94292b9c * mwd094f351_6fdd_4852_abd6_c6c02b958f75
   Naive CD8 T cell activation by mature cDC1 (cross-presentation)
50. Reaction_50: (nothing) => aCD8 [V_LN]
   rate = mw19cbfb94_b7ff_47f9_88d0_e96f9d95c7a0 * mw04031d5a_c8fe_4f7c_9ff4_ba18bac3ff6d * mw2e3d567d_6057_4c71_9e63_964d94292b9c * mwd094f351_6fdd_4852_abd6_c6c02b958f75 * mw0454c68c_a3de_48eb_a16f_75f20d8ebe6f * mw0e6944c6_7c3f_449d_bd7f_e1d43b8607b6
   Clonal expansion of activated T cells (mechanistic formulation)
51. Reaction_51: aCD8 [V_LN] => (nothing)
   rate = mw0836311a_6334_4f83_90f5_6420dba7164f / mwdae20c2f_b855_4446_9420_ce5d28e7d25f * mw587c7083_ade5_402b_b13b_82c5aef6b3bc
   aCD8 cell proliferation
52. Reaction_52: (nothing) => CD8 [V_LN]
   rate = mw0836311a_6334_4f83_90f5_6420dba7164f / mwdae20c2f_b855_4446_9420_ce5d28e7d25f * 2^mwdae20c2f_b855_4446_9420_ce5d28e7d25f * mw587c7083_ade5_402b_b13b_82c5aef6b3bc
   aCD8 cell proliferation
53. Reaction_53: CD8 [V_C] => (nothing)
   rate = mwc9c64622_0bad_4084_86cb_06ca8adb47f6 * mw7dfaf606_ef96_49a5_97a3_913fa1384c50
   T cell death in the central compartment
54. Reaction_54: CD8 [V_P] => (nothing)
   rate = mwc9c64622_0bad_4084_86cb_06ca8adb47f6 * mw363ec4c0_14aa_46d2_8f23_daf604932620
   T cell death in the peripheral compartment
55. Reaction_55: CD8 [V_LN] => (nothing)
   rate = mwc9c64622_0bad_4084_86cb_06ca8adb47f6 * mw3c355e08_7a5e_4f44_ab69_2bec6ec17b62
   T cell death in the lymph node compartment
56. Reaction_56: CD8 [V_T] => (nothing)
   rate = mwc9c64622_0bad_4084_86cb_06ca8adb47f6 * mw37e33fd6_30d4_4da0_89bf_4e21e5dc1eed
   T cell death in the tumor compartment
57. Reaction_57: CD8 [V_T] => CD8_exh [V_T]
   rate = mweb760bf4_0ffa_403e_a54c_7ae1a1572a4a * mw37e33fd6_30d4_4da0_89bf_4e21e5dc1eed * mwc32fa7e7_85c8_4a5b_b642_bae234fef46b / (mwc32fa7e7_85c8_4a5b_b642_bae234fef46b + mw21484f16_4d8d_4245_972b_c966178fdf4f + mwa6ff7bf1_a341_4d0e_a749_c109c17a6db6)
   Baseline T cell exhaustion from chronic antigen exposure
58. Reaction_58: CD8 [V_T] => CD8_exh [V_T]
   rate = mw93dbcabd_4337_463b_827c_8443c9095413 * mw37e33fd6_30d4_4da0_89bf_4e21e5dc1eed * mw5406a964_9b34_4425_9478_1d839f091548 / (mwc32fa7e7_85c8_4a5b_b642_bae234fef46b^2 + mw5406a964_9b34_4425_9478_1d839f091548)
   T cell clearance upon antigen clearance
59. Reaction_59: CD8 [V_T] => CD8_exh [V_T]
   rate = mwa1269b7b_bd58_4794_89b3_cbbcafb53b50 * mw37e33fd6_30d4_4da0_89bf_4e21e5dc1eed * mwb3b2b457_faf0_4168_a669_341bdf31b1db / (mw37e33fd6_30d4_4da0_89bf_4e21e5dc1eed + mwb3b2b457_faf0_4168_a669_341bdf31b1db + mwa6ff7bf1_a341_4d0e_a749_c109c17a6db6) * mwd6363fc0_0791_4424_94db_5e22dbf85646
   T cell exhaustion from Tregs
60. Reaction_60: CD8 [V_T] => CD8_exh [V_T]
   rate = mw8086baaa_c8fa_4c8c_831d_0a301c5a4e1c * mw37e33fd6_30d4_4da0_89bf_4e21e5dc1eed * mwc32fa7e7_85c8_4a5b_b642_bae234fef46b / (mwc32fa7e7_85c8_4a5b_b642_bae234fef46b + mw37e33fd6_30d4_4da0_89bf_4e21e5dc1eed + mwa6ff7bf1_a341_4d0e_a749_c109c17a6db6) * mw8033fcea_100e_4ad6_9f49_1f14010d6296
   T cell exhaustion from cancer (PD-1 mediated)
61. Reaction_61: CD8 [V_T] => CD8_exh [V_T]
   rate = mwecb56122_51c7_4016_8303_d5b5a07953a6 * mw37e33fd6_30d4_4da0_89bf_4e21e5dc1eed * mwa14b7e5b_ec88_4a4b_ac7d_6a884148ddc9
   T cell exhaustion from ECM
62. Reaction_62: CD8_exh [V_T] => (nothing)
   rate = mw97bc4537_025e_4108_a216_fde1d75f122e * mwfc3250d1_30c6_43a0_a1ce_2bc87d514fa0
   Death of exhausted CD8 T cells
63. Reaction_63: CD8 [V_C] => CD8 [V_P]
   rate = mw9e6a7ffc_444e_4047_b3d0_b22f8ef75a34 * mw7dfaf606_ef96_49a5_97a3_913fa1384c50
   T cell transport into the peripheral compartment
64. Reaction_64: CD8 [V_P] => CD8 [V_C]
   rate = mw356e4eff_b757_4e54_8afa_9f272629eb73 * mw363ec4c0_14aa_46d2_8f23_daf604932620
   T cell transport out of the peripheral compartment
65. Reaction_65: CD8 [V_C] => CD8 [V_T]
   rate = mw23d92bd4_bc80_4706_befa_52937c2b6795 * mwf09ac71b_d714_4cd1_99aa_defabb610f96 * mw7dfaf606_ef96_49a5_97a3_913fa1384c50 * mwc32fa7e7_85c8_4a5b_b642_bae234fef46b^2 / (mwc32fa7e7_85c8_4a5b_b642_bae234fef46b^2 + mw5406a964_9b34_4425_9478_1d839f091548) * (1 - mw75a0f758_1cda_417d_8fae_856e80215c8a)
   T cell transport into the tumor compartment (reduced by CXCL12-mediated exclusion)
66. Reaction_66: CD8 [V_LN] => CD8 [V_C]
   rate = mw49d8512e_a2ae_481b_8b4c_cf9b37a64c55 * mw3c355e08_7a5e_4f44_ab69_2bec6ec17b62
   T cell transport out of the lymph node compartment
67. Reaction_67: C1 [V_T] => C_x [V_T]
   rate = mwa65fea01_dbc5_414e_9114_64ba5018a8f1 * mw22786049_2a9d_40e4_9aff_093d3dc5ba86 * (1 - mw29ae5bab_a1a7_4a36_9dce_eb6fdbc74b87)
   Cancer cell killing by T cells
68. Reaction_68: (nothing) => cDC1 [V_T]
   rate = mw089388b2_c1ce_429e_8922_32da15378f04 * mwb39ba652_83a0_4482_b22b_371758fd5cd3 * mwf09ac71b_d714_4cd1_99aa_defabb610f96 * (1 - mwec4f3422_173e_4c06_8606_a262ccf3946e)
   cDC1 recruitment into tumor (ECM-impeded)
69. Reaction_69: cDC1 [V_T] => (nothing)
   rate = mw089388b2_c1ce_429e_8922_32da15378f04 * mw077d8e20_06cd_4649_a5c7_86860549f4d2
   cDC1 death/turnover in tumor
70. Reaction_70: (nothing) => cDC1 [V_LN]
   rate = mw089388b2_c1ce_429e_8922_32da15378f04 * (mw7e4e2146_2a3d_440a_9322_c19bde2a416a * mw15712813_c805_40cd_a9a3_0879fc4e5b6c - mwe248cb20_cf4e_4f0a_b619_3ffff6ab7bbc)
   cDC1 recruitment/death in LN
71. Reaction_71: cDC1 [V_T] => mcDC1 [V_T]
   rate = mwbb3e2c81_f43b_4346_9748_17473f52c3ac * mw077d8e20_06cd_4649_a5c7_86860549f4d2 * (1 - (1 - mwd87a12a8_61b7_4e01_9bf3_c39b6717ce89) * (1 - mwab9e7f0e_b5c4_4a67_8cd2_1bee4740d171)) * (1 - mwd6363fc0_0791_4424_94db_5e22dbf85646) * (1 - mwe32d4c19_0e90_46e4_8f8c_c91cff7a19b1)
   cDC1 maturation in tumor (DAMP+IL12 driven, IL10+TGFb inhibited)
72. Reaction_72: mcDC1 [V_T] => mcDC1 [V_LN]
   rate = mw3f75a07b_39a6_4a3b_be13_aa96345eca1b * mwe95f8908_644e_41f0_bc8b_8e3866e059b7 * (1 - mwec4f3422_173e_4c06_8606_a262ccf3946e)
   mcDC1 migration to lymph node (ECM-impeded)
73. Reaction_73: mcDC1 [V_T] => (nothing)
   rate = mw6f07544b_10c6_41dd_83bd_235d7b6646a9 * mwe95f8908_644e_41f0_bc8b_8e3866e059b7
   mcDC1 death in tumor
74. Reaction_74: mcDC1 [V_LN] => (nothing)
   rate = mw6f07544b_10c6_41dd_83bd_235d7b6646a9 * mw04031d5a_c8fe_4f7c_9ff4_ba18bac3ff6d
   mcDC1 death in lymph node
75. Reaction_75: (nothing) => cDC2 [V_T]
   rate = mw089388b2_c1ce_429e_8922_32da15378f04 * mw734fa8cd_b62f_4d95_b7e3_62981ce7bade * mwf09ac71b_d714_4cd1_99aa_defabb610f96 * (1 - mwec4f3422_173e_4c06_8606_a262ccf3946e)
   cDC2 recruitment into tumor (ECM-impeded)
76. Reaction_76: cDC2 [V_T] => (nothing)
   rate = mw089388b2_c1ce_429e_8922_32da15378f04 * mw998b1551_559f_4b0f_b908_a79972d8a9bb
   cDC2 death/turnover in tumor
77. Reaction_77: (nothing) => cDC2 [V_LN]
   rate = mw089388b2_c1ce_429e_8922_32da15378f04 * (mw98b2c552_d149_4081_afe4_0ee984cf4fda * mw15712813_c805_40cd_a9a3_0879fc4e5b6c - mwd3860864_a98e_4889_b0d2_5f26af339d4d)
   cDC2 recruitment/death in LN
78. Reaction_78: cDC2 [V_T] => mcDC2 [V_T]
   rate = mw4578c907_0692_43e8_89fb_32230c37f20c * mw998b1551_559f_4b0f_b908_a79972d8a9bb * (1 - (1 - mwd87a12a8_61b7_4e01_9bf3_c39b6717ce89) * (1 - mwab9e7f0e_b5c4_4a67_8cd2_1bee4740d171)) * (1 - mwd6363fc0_0791_4424_94db_5e22dbf85646) * (1 - mwe32d4c19_0e90_46e4_8f8c_c91cff7a19b1)
   cDC2 maturation in tumor (DAMP+IL12 driven, IL10+TGFb inhibited)
79. Reaction_79: mcDC2 [V_T] => mcDC2 [V_LN]
   rate = mw3f75a07b_39a6_4a3b_be13_aa96345eca1b * mwd0bd60de_0c9c_48a7_9069_695e196ca387 * (1 - mwec4f3422_173e_4c06_8606_a262ccf3946e)
   mcDC2 migration to lymph node (ECM-impeded)
80. Reaction_80: mcDC2 [V_T] => (nothing)
   rate = mw6f07544b_10c6_41dd_83bd_235d7b6646a9 * mwd0bd60de_0c9c_48a7_9069_695e196ca387
   mcDC2 death in tumor
81. Reaction_81: mcDC2 [V_LN] => (nothing)
   rate = mw6f07544b_10c6_41dd_83bd_235d7b6646a9 * mw4827bae7_aada_422e_b010_351b4a8b6d24
   mcDC2 death in lymph node
82. Reaction_82: M1 [A_e] => M1 [A_s]
   rate = mw6f2310a0_d7e7_432e_a163_9031bd62ab3b * mw43fd074f_910b_4002_9691_ffc7667239d9 * mw4c1b8cbb_7ca5_4071_aa4f_5d584c644bcd - mwea1b1892_8e1c_460f_8042_c9193fdfb616 * mw5917773b_cadf_4324_9655_af437c1a4826 * mw778bb06c_e753_4192_8c4f_820de3ec09f5
   MHC translocation
83. Reaction_83: (nothing) => P0 [V_T]
   rate = mwc3a88945_5041_4c91_8187_5b45618bb397 * (mw66bb9679_6d32_49e8_88f2_ba2cbeaf876b * (mw6b49180a_cee8_460d_aec8_4589645df32d + mw1b393e8d_4334_490c_aa90_fe8fc01f88fc) * mw22786049_2a9d_40e4_9aff_093d3dc5ba86 + mw66bb9679_6d32_49e8_88f2_ba2cbeaf876b * mwa65fea01_dbc5_414e_9114_64ba5018a8f1 * mw22786049_2a9d_40e4_9aff_093d3dc5ba86)
   Antigen deposition from dying cancer cells
84. Reaction_84: P0 [V_T] => (nothing)
   rate = mwb9248e99_27d4_42b5_9afe_4fe5d970216f * mw932c3e1d_3b15_4d72_819c_da14c0b7b0cb * mwf09ac71b_d714_4cd1_99aa_defabb610f96
   Free antigen degradation
85. Reaction_85: P0 [V_T] => (nothing)
   rate = mwbdcfa9b6_bd7d_4b98_9446_515a4f879d2a * mw777dd3dc_a5f1_4a51_966e_3bd55530eefa * mw932c3e1d_3b15_4d72_819c_da14c0b7b0cb * mwf09ac71b_d714_4cd1_99aa_defabb610f96
   Antigen uptake by all DC subtypes (cDC1+cDC2)
86. Reaction_86: (nothing) => P0 [V_e]
   rate = mwbdcfa9b6_bd7d_4b98_9446_515a4f879d2a * mwa6ff7bf1_a341_4d0e_a749_c109c17a6db6 * mw932c3e1d_3b15_4d72_819c_da14c0b7b0cb * mwa905a643_1e91_487d_bd9f_6a0086f02f86
   Antigen uptake by mature antigen presenting cells
87. Reaction_87: P0 [V_e] => p0 [V_e]
   rate = mwbb97b348_c281_4fe2_b462_ae86ce245174 * mw0aaae06d_26d2_41e3_90b4_4c434f7a4e3c * mwa905a643_1e91_487d_bd9f_6a0086f02f86
   Antigen degradation in APC endosomes
88. Reaction_88: p0 [V_e] => (nothing)
   rate = mw59c5d152_641c_49aa_98f1_ecf2a189a1da * mw97398daa_655b_4422_9d8a_c9ee7a04c70a * mwa905a643_1e91_487d_bd9f_6a0086f02f86
   Epitope degradation in APC endosomes
89. Reaction_89: p0 [V_e] + M1 [A_e] => M1p0 [A_e]
   rate = mwdbd8c0ed_cb21_47b8_981b_0d5d724997e4 * mw97398daa_655b_4422_9d8a_c9ee7a04c70a * mw43fd074f_910b_4002_9691_ffc7667239d9 * mw4c1b8cbb_7ca5_4071_aa4f_5d584c644bcd
   Antigen-MHC binding in endosome
90. Reaction_90: M1p0 [A_e] => p0 [V_e] + M1 [A_e]
   rate = mw38bcacce_8c79_4585_a316_ae2091ebfdfb * mwdbd8c0ed_cb21_47b8_981b_0d5d724997e4 * mw0c1f914b_9102_49e7_8b0c_307575c95dff * mw4c1b8cbb_7ca5_4071_aa4f_5d584c644bcd
   Antigen-MHC unbinding in endosome
91. Reaction_91: M1p0 [A_s] => M1 [A_s]
   rate = mw38bcacce_8c79_4585_a316_ae2091ebfdfb * mwdbd8c0ed_cb21_47b8_981b_0d5d724997e4 * mwfd8af28b_f252_4a9a_a38b_9ea522f9d6ae * mw778bb06c_e753_4192_8c4f_820de3ec09f5
   Antigen-MHC unbinding on APC surface
92. Reaction_92: M1p0 [A_e] => M1p0 [A_s]
   rate = mw6f2310a0_d7e7_432e_a163_9031bd62ab3b * mw0c1f914b_9102_49e7_8b0c_307575c95dff * mw4c1b8cbb_7ca5_4071_aa4f_5d584c644bcd
   Antigen-MHC translocation
93. Reaction_93: (nothing) => P1 [V_T]
   rate = mw0e6944c6_7c3f_449d_bd7f_e1d43b8607b6 * (mw78d8df08_db2a_4911_87eb_9c4d77e69ade * (mw6b49180a_cee8_460d_aec8_4589645df32d + mw1b393e8d_4334_490c_aa90_fe8fc01f88fc) * mw22786049_2a9d_40e4_9aff_093d3dc5ba86 + mw78d8df08_db2a_4911_87eb_9c4d77e69ade * mwa65fea01_dbc5_414e_9114_64ba5018a8f1 * mw22786049_2a9d_40e4_9aff_093d3dc5ba86)
   Antigen deposition from dying cancer cells
94. Reaction_94: P1 [V_T] => (nothing)
   rate = mwaa6f1910_d375_4fb8_be2c_70e0dd066971 * mw01bed6bb_a6cb_4354_9b4e_6961747cbb26 * mwf09ac71b_d714_4cd1_99aa_defabb610f96
   Free antigen degradation
95. Reaction_95: P1 [V_T] => (nothing)
   rate = mw4cce1ce4_04d0_4c7b_91c1_fe5fe96ee92e * mw777dd3dc_a5f1_4a51_966e_3bd55530eefa * mw01bed6bb_a6cb_4354_9b4e_6961747cbb26 * mwf09ac71b_d714_4cd1_99aa_defabb610f96
   Antigen uptake by all DC subtypes (cDC1+cDC2)
96. Reaction_96: (nothing) => P1 [V_e]
   rate = mw4cce1ce4_04d0_4c7b_91c1_fe5fe96ee92e * mwa6ff7bf1_a341_4d0e_a749_c109c17a6db6 * mw01bed6bb_a6cb_4354_9b4e_6961747cbb26 * mwa905a643_1e91_487d_bd9f_6a0086f02f86
   Antigen uptake by mature antigen presenting cells
97. Reaction_97: P1 [V_e] => p1 [V_e]
   rate = mwe980aaaf_b730_4551_a541_49c6ceb9bd56 * mwe2dd5c56_c7f3_4636_9e61_e2634f7323fa * mwa905a643_1e91_487d_bd9f_6a0086f02f86
   Antigen degradation in APC endosomes
98. Reaction_98: p1 [V_e] => (nothing)
   rate = mwd6ed8fd1_a19b_4f74_9b89_0830ac658929 * mw0bc9c0d5_97e7_4d4a_9110_acad70e98c0e * mwa905a643_1e91_487d_bd9f_6a0086f02f86
   Epitope degradation in APC endosomes
99. Reaction_99: p1 [V_e] + M1 [A_e] => M1p1 [A_e]
   rate = mwdfd4387d_dc02_4fba_920c_e0fd55a387ed * mw0bc9c0d5_97e7_4d4a_9110_acad70e98c0e * mw43fd074f_910b_4002_9691_ffc7667239d9 * mw4c1b8cbb_7ca5_4071_aa4f_5d584c644bcd
   Antigen-MHC binding in endosome
100. Reaction_100: M1p1 [A_e] => p1 [V_e] + M1 [A_e]
   rate = mwdcbb892b_a7dd_4b2d_ae0b_e33ed0bd8f4e * mwdfd4387d_dc02_4fba_920c_e0fd55a387ed * mwce8deaba_0166_4211_8f81_3089d290eed2 * mw4c1b8cbb_7ca5_4071_aa4f_5d584c644bcd
   Antigen-MHC unbinding in endosome
101. Reaction_101: M1p1 [A_s] => M1 [A_s]
   rate = mwdcbb892b_a7dd_4b2d_ae0b_e33ed0bd8f4e * mwdfd4387d_dc02_4fba_920c_e0fd55a387ed * mwfbf8cf55_4529_4c82_96b6_1cf94e959afa * mw778bb06c_e753_4192_8c4f_820de3ec09f5
   Antigen-MHC unbinding on APC surface
102. Reaction_102: M1p1 [A_e] => M1p1 [A_s]
   rate = mw6f2310a0_d7e7_432e_a163_9031bd62ab3b * mwce8deaba_0166_4211_8f81_3089d290eed2 * mw4c1b8cbb_7ca5_4071_aa4f_5d584c644bcd
   Antigen-MHC translocation
103. Reaction_103: aPD1 [V_C] <=> aPD1 [V_P]
   rate = mw436345ca_90a1_46d5_8a73_5da4f507bdd3 * (mwf2da8450_51d7_49f1_aa22_e690e8f47019 / mw3066f00f_9f5b_4bb8_95d8_916295917bf0 - mwc8f4373a_e235_4e8b_8ed9_30af4490098f / mw8f310c01_baba_4b33_90f0_e1904a3d917b)
   aPD1 diffusive transport to peripheral compartment
104. Reaction_104: aPD1 [V_C] <=> aPD1 [V_T]
   rate = mw28a1e5f4_98cf_47ad_9c1a_b2b8924b7776 * (mwf2da8450_51d7_49f1_aa22_e690e8f47019 / mw3066f00f_9f5b_4bb8_95d8_916295917bf0 - mwe9d1a9d1_066d_4e7e_bb0b_8f34712e277c / mw7d6b743f_f445_499c_be6e_2507e8979f4b)
   aPD1 diffusive transport to tumor compartment
105. Reaction_105: aPD1 [V_C] <=> aPD1 [V_LN]
   rate = mwa3c5b40d_ee3d_4066_80e1_cf5f69c7fff1 * (mwf2da8450_51d7_49f1_aa22_e690e8f47019 / mw3066f00f_9f5b_4bb8_95d8_916295917bf0 - mw6ec449a0_4ac5_4cad_8603_30bd093b3d6e / mw32ce9a94_75b1_427d_8527_93d1b71f91dc)
   aPD1 diffusive transport to lymph node compartment
106. Reaction_106: aPD1 [V_T] => aPD1 [V_LN]
   rate = mw60952ce4_ddf7_4c4d_8a34_68126e55ded7 * mwf09ac71b_d714_4cd1_99aa_defabb610f96 * mwe9d1a9d1_066d_4e7e_bb0b_8f34712e277c / mw7d6b743f_f445_499c_be6e_2507e8979f4b
   aPD1 convective transport from tumor to lymph node
107. Reaction_107: aPD1 [V_LN] => aPD1 [V_C]
   rate = mw60952ce4_ddf7_4c4d_8a34_68126e55ded7 * mwf09ac71b_d714_4cd1_99aa_defabb610f96 * mw6ec449a0_4ac5_4cad_8603_30bd093b3d6e / mw32ce9a94_75b1_427d_8527_93d1b71f91dc
   aPD1 convective transport from lymph node to central
108. Reaction_108: aPD1 [V_C] => (nothing)
   rate = mw919ebf2d_36a8_470e_b29e_dea06811fbfe * mwf2da8450_51d7_49f1_aa22_e690e8f47019
   Drug clearance from central compartment
109. Reaction_109: aPDL1 [V_C] <=> aPDL1 [V_P]
   rate = mwaadc54b5_30b7_4eab_a23a_21cd50126f1c * (mw9b9195ec_a45b_438e_ab29_545150ee6e73 / mwb7e056e4_7062_4f44_9e48_729f83cd4033 - mwed51eceb_898d_4961_92c2_30eae89759fe / mwb0d02263_efb6_40fb_b4c2_4fc96504b51f)
   aPDL1 diffusive transport to peripheral compartment
110. Reaction_110: aPDL1 [V_C] <=> aPDL1 [V_T]
   rate = mw29aab818_fa61_40b8_8be0_ce85ead4673b * (mw9b9195ec_a45b_438e_ab29_545150ee6e73 / mwb7e056e4_7062_4f44_9e48_729f83cd4033 - mwc73fa5e3_57b2_447f_8a94_99826a3f1f92 / mwa263d130_dc4b_44c6_abb5_4ebe776dc380)
   aPDL1 diffusive transport to tumor compartment
111. Reaction_111: aPDL1 [V_C] <=> aPDL1 [V_LN]
   rate = mwad7872fb_a30b_4385_b70b_49cbf7b88eb6 * (mw9b9195ec_a45b_438e_ab29_545150ee6e73 / mwb7e056e4_7062_4f44_9e48_729f83cd4033 - mwc69c6948_931b_43c8_bb3b_aac459ca1cb5 / mwfffc490f_d01a_4a34_98ea_db7ace9d7ff8)
   aPDL1 diffusive transport to lymph node compartment
112. Reaction_112: aPDL1 [V_T] => aPDL1 [V_LN]
   rate = mw27319cab_30ca_4d74_bec1_61cb3d891f74 * mwf09ac71b_d714_4cd1_99aa_defabb610f96 * mwc73fa5e3_57b2_447f_8a94_99826a3f1f92 / mwa263d130_dc4b_44c6_abb5_4ebe776dc380
   aPDL1 convective transport from tumor to lymph node
113. Reaction_113: aPDL1 [V_LN] => aPDL1 [V_C]
   rate = mw27319cab_30ca_4d74_bec1_61cb3d891f74 * mwf09ac71b_d714_4cd1_99aa_defabb610f96 * mwc69c6948_931b_43c8_bb3b_aac459ca1cb5 / mwfffc490f_d01a_4a34_98ea_db7ace9d7ff8
   aPDL1 convective transport from lymph node to central
114. Reaction_114: aPDL1 [V_C] => (nothing)
   rate = mwab542d72_1e57_466e_bf46_bfe9cda7b98a * mw9b9195ec_a45b_438e_ab29_545150ee6e73
   Drug clearance from central compartment
115. Reaction_115: aPDL1 [V_C] => (nothing)
   rate = mwb5c1e0c0_f765_4d05_af69_20c31df15bab * mw9b9195ec_a45b_438e_ab29_545150ee6e73 / (mw9b9195ec_a45b_438e_ab29_545150ee6e73 + mw98e30a07_3e77_486f_87ff_39c5e1bd8d8c)
   Nonlinear clearance of aPDL1 from central compartment
116. Reaction_116: aCTLA4 [V_C] <=> aCTLA4 [V_P]
   rate = mw168219fd_f882_469b_bfcb_54200063a312 * (mw1cf408f2_2187_4889_b720_f0b69777fd44 / mw46dffa42_82df_4a70_aa6a_fcd0561cc4ad - mweba594b9_3588_4e86_83ff_d016833a68b3 / mwbab1b1c1_d315_4b1e_8832_901a3058585f)
   aCTLA4 diffusive transport to peripheral compartment
117. Reaction_117: aCTLA4 [V_C] <=> aCTLA4 [V_T]
   rate = mw466016ad_1adb_4d1f_bf50_5c53911da51e * (mw1cf408f2_2187_4889_b720_f0b69777fd44 / mw46dffa42_82df_4a70_aa6a_fcd0561cc4ad - mw57659454_75d8_4d98_8244_6f24231f9752 / mw52dd2792_792c_40bb_87bd_1af4e6d164d7)
   aCTLA4 diffusive transport to tumor compartment
118. Reaction_118: aCTLA4 [V_C] <=> aCTLA4 [V_LN]
   rate = mw140149d9_f4e0_4acf_8a62_a09814eeaa5b * (mw1cf408f2_2187_4889_b720_f0b69777fd44 / mw46dffa42_82df_4a70_aa6a_fcd0561cc4ad - mw910c06d5_9b29_4a68_961b_f42b7623bb51 / mw0f69a749_d283_4098_b354_7066b873a049)
   aCTLA4 diffusive transport to lymph node compartment
119. Reaction_119: aCTLA4 [V_T] => aCTLA4 [V_LN]
   rate = mw0b6199b4_fc54_4ade_b016_68c978f8af79 * mwf09ac71b_d714_4cd1_99aa_defabb610f96 * mw57659454_75d8_4d98_8244_6f24231f9752 / mw52dd2792_792c_40bb_87bd_1af4e6d164d7
   aCTLA4 convective transport from tumor to lymph node
120. Reaction_120: aCTLA4 [V_LN] => aCTLA4 [V_C]
   rate = mw0b6199b4_fc54_4ade_b016_68c978f8af79 * mwf09ac71b_d714_4cd1_99aa_defabb610f96 * mw910c06d5_9b29_4a68_961b_f42b7623bb51 / mw0f69a749_d283_4098_b354_7066b873a049
   aCTLA4 convective transport from lymph node to central
121. Reaction_121: aCTLA4 [V_C] => (nothing)
   rate = mw4066d499_af0c_4488_a904_bd2aa0cd818f * mw1cf408f2_2187_4889_b720_f0b69777fd44
   Drug clearance from central compartment
122. Reaction_122: (nothing) => PDL1 [syn_CD8_C1]
   rate = mwb6491ea8_0dde_443e_a76f_5741ef6dcec4 * mwbfc7d051_f5fa_4ae7_8aac_e3389f5ec99d / (mwbfc7d051_f5fa_4ae7_8aac_e3389f5ec99d + mwa0c0c057_f366_4f99_b8ca_cbde43cfd6a7) * (1 - mwb995824a_7e08_40eb_9a1e_4c338b1af2b8 / (mw0956df1b_61c2_4f93_981c_266ce3cdebca * mwed5f33d4_0f8b_453c_ab23_049be3d6dd3b / mw12a67de7_31c2_4bd7_97f7_5742b369bcf4))
   Translocation of PDL1 between cell surface and cytoplasm
123. Reaction_123: (nothing) => PDL2 [syn_CD8_C1]
   rate = mwb6491ea8_0dde_443e_a76f_5741ef6dcec4 * mw06759290_aad7_437b_84c7_d7117a24b953 * mwbfc7d051_f5fa_4ae7_8aac_e3389f5ec99d / (mwbfc7d051_f5fa_4ae7_8aac_e3389f5ec99d + mwa0c0c057_f366_4f99_b8ca_cbde43cfd6a7) * (1 - mw46487638_031b_4d9e_a570_0959ff16e138 / (mw0956df1b_61c2_4f93_981c_266ce3cdebca * mwed5f33d4_0f8b_453c_ab23_049be3d6dd3b / mw12a67de7_31c2_4bd7_97f7_5742b369bcf4 * mw06759290_aad7_437b_84c7_d7117a24b953))
   Translocation of PDL2 between cell surface and cytoplasm
124. Reaction_124: (nothing) => PDL1 [syn_CD8_C1]
   rate = mwb5e72562_c08c_4a1a_a13d_3632a6cf2647 * (mw0956df1b_61c2_4f93_981c_266ce3cdebca / mw12a67de7_31c2_4bd7_97f7_5742b369bcf4 - mwb995824a_7e08_40eb_9a1e_4c338b1af2b8) * mwe6e39a18_f4cc_4edc_a26a_7db29936877e
   Translocation of PDL1 between cell surface and cytoplasm
125. Reaction_125: (nothing) => PDL2 [syn_CD8_C1]
   rate = mwb5e72562_c08c_4a1a_a13d_3632a6cf2647 * (mw0956df1b_61c2_4f93_981c_266ce3cdebca / mw12a67de7_31c2_4bd7_97f7_5742b369bcf4 * mw06759290_aad7_437b_84c7_d7117a24b953 - mw46487638_031b_4d9e_a570_0959ff16e138) * mwe6e39a18_f4cc_4edc_a26a_7db29936877e
   Translocation of PDL2 between cell surface and cytoplasm
126. Reaction_126: PD1 [syn_CD8_C1] + PDL1 [syn_CD8_C1] <=> PD1_PDL1 [syn_CD8_C1]
   rate = (mw629117cb_e608_44be_bd81_06c41f54f875 * mw83156735_a01c_43c2_91e8_6be85492e394 * mw8bef91e7_9a71_419e_acc3_bd1bec64ee58 - mwf79b6a0a_a7c6_41cd_90bb_795a8825c71b * mwda2140da_6a5a_4bf1_9f8f_91d7c6579693) * mwe6e39a18_f4cc_4edc_a26a_7db29936877e
   binding and unbinding of PD1 PDL1 in synapse
127. Reaction_127: PD1 [syn_CD8_C1] + PDL2 [syn_CD8_C1] <=> PD1_PDL2 [syn_CD8_C1]
   rate = (mw392397e3_489c_4226_9511_33ee6a76c058 * mw83156735_a01c_43c2_91e8_6be85492e394 * mwb5f5e3a7_e85e_45ac_89ad_5bbaede08dd2 - mw8f472aa8_8b77_403d_a6d1_596598fdab49 * mw912771a1_4d97_4a17_9037_261cca13d081) * mwe6e39a18_f4cc_4edc_a26a_7db29936877e
   binding and unbinding of PD1 PDL2 in synapse
128. Reaction_128: PD1 [syn_CD8_C1] <=> PD1_aPD1 [syn_CD8_C1]
   rate = (2 * mwa9ceb116_6de7_47e9_b125_fe7911922600 * mw83156735_a01c_43c2_91e8_6be85492e394 * mwe9d1a9d1_066d_4e7e_bb0b_8f34712e277c / mw7d6b743f_f445_499c_be6e_2507e8979f4b - mwce487545_3747_4eef_947c_0f287f2f772f * mwff94db6d_0e0b_46ba_939b_f20467017e41) * mwe6e39a18_f4cc_4edc_a26a_7db29936877e
   binding and unbinding of PD1 to aPD1 on CD8 surface in synapse
129. Reaction_129: PD1_aPD1 [syn_CD8_C1] + PD1 [syn_CD8_C1] <=> PD1_aPD1_PD1 [syn_CD8_C1]
   rate = (mw1be2d98d_75f4_4ae6_949a_ccd351f3daae * mwa9ceb116_6de7_47e9_b125_fe7911922600 * mw83156735_a01c_43c2_91e8_6be85492e394 * mwff94db6d_0e0b_46ba_939b_f20467017e41 - 2 * mwce487545_3747_4eef_947c_0f287f2f772f * mweda6f5f9_e87b_426c_99cb_2667656a9979) * mwe6e39a18_f4cc_4edc_a26a_7db29936877e
   binding and unbinding of PD1 to PD1-aPD1 on CD8 surface in synapse
130. Reaction_130: PDL1 [syn_CD8_C1] <=> PDL1_aPDL1 [syn_CD8_C1]
   rate = (2 * mw49a0fc00_d5d8_4e5d_9a1b_b1694d3bccc8 * mw8bef91e7_9a71_419e_acc3_bd1bec64ee58 * mwc73fa5e3_57b2_447f_8a94_99826a3f1f92 / mwa263d130_dc4b_44c6_abb5_4ebe776dc380 - mwc1f6c1ce_165e_4391_9b73_d47e664e1475 * mwb0ae2e5d_1b64_4a04_8fe5_c65f608ebade) * mwe6e39a18_f4cc_4edc_a26a_7db29936877e
   binding and unbinding of PDL1 to aPDL1 on C1 surface in synapse
131. Reaction_131: PDL1_aPDL1 [syn_CD8_C1] + PDL1 [syn_CD8_C1] <=> PDL1_aPDL1_PDL1 [syn_CD8_C1]
   rate = (mw345e7806_446f_4894_89cc_8dcb30b4bfdd * mw49a0fc00_d5d8_4e5d_9a1b_b1694d3bccc8 * mw8bef91e7_9a71_419e_acc3_bd1bec64ee58 * mwb0ae2e5d_1b64_4a04_8fe5_c65f608ebade - 2 * mwc1f6c1ce_165e_4391_9b73_d47e664e1475 * mw1e20c8f2_c03a_4f47_bf93_9c3fa807ac9e) * mwe6e39a18_f4cc_4edc_a26a_7db29936877e
   binding and unbinding of PDL1 to PDL1-aPDL1 on C1 surface in synapse
132. Reaction_132: CD28 [syn_CD8_C1] + CD80 [syn_CD8_C1] <=> CD28_CD80 [syn_CD8_C1]
   rate = (2 * mw870d579f_eb01_4d4f_b56e_0167632aca29 * mwdb1a7ebf_aaec_4440_ba09_272192d00b39 * mw68475ce7_f37f_4f45_93c4_bae835723bc7 - mw5607b2e3_6703_4fc3_8862_45435bcac82d * mw26c01855_bb75_4661_9948_71c1136dcbc1) * mwe6e39a18_f4cc_4edc_a26a_7db29936877e
   binding and unbinding of CD28 and CD80 in synapse
133. Reaction_133: CD28_CD80 [syn_CD8_C1] + CD28 [syn_CD8_C1] <=> CD28_CD80_CD28 [syn_CD8_C1]
   rate = (mw870d579f_eb01_4d4f_b56e_0167632aca29 * mwdb1a7ebf_aaec_4440_ba09_272192d00b39 * mw26c01855_bb75_4661_9948_71c1136dcbc1 - 2 * mw5607b2e3_6703_4fc3_8862_45435bcac82d * mw0a89d444_9d32_4796_83df_be9570011abc) * mwe6e39a18_f4cc_4edc_a26a_7db29936877e
   binding and unbinding of CD28-CD80 and CD28 in synapse
134. Reaction_134: CD28 [syn_CD8_C1] + CD86 [syn_CD8_C1] <=> CD28_CD86 [syn_CD8_C1]
   rate = (mwece7a370_fdeb_4ced_ac5f_6f30157b3e6b * mwdb1a7ebf_aaec_4440_ba09_272192d00b39 * mwd58f8851_5aa8_4373_b311_cbb9df9ac394 - mw1dad0762_1afe_407c_9e42_06d5725798fe * mwa6902dee_811b_414a_989d_cce9243260ec) * mwe6e39a18_f4cc_4edc_a26a_7db29936877e
   binding and unbinding of CD28 and CD86 in synapse
135. Reaction_135: CTLA4 [syn_CD8_C1] + CD80 [syn_CD8_C1] <=> CD80_CTLA4 [syn_CD8_C1]
   rate = (4 * mw5959b15f_0c06_4ec4_9045_ca73bdde6a89 * mw8db37a24_a197_42f0_ab4b_84b33047bcb5 * mw68475ce7_f37f_4f45_93c4_bae835723bc7 - mwfb2923d1_e19f_4c41_a0eb_f9ad536091da * mw29473982_9e05_41ce_8067_93099d15e3f0) * mwe6e39a18_f4cc_4edc_a26a_7db29936877e
   binding and unbinding of CTLA4 and CD80 in synapse
136. Reaction_136: CTLA4 [syn_CD8_C1] + CD80_CTLA4 [syn_CD8_C1] <=> CTLA4_CD80_CTLA4 [syn_CD8_C1]
   rate = (2 * mw5959b15f_0c06_4ec4_9045_ca73bdde6a89 * mw8db37a24_a197_42f0_ab4b_84b33047bcb5 * mw29473982_9e05_41ce_8067_93099d15e3f0 - 2 * mwfb2923d1_e19f_4c41_a0eb_f9ad536091da * mwaeb809dc_5db8_46e5_9a48_fc8d26f79227) * mwe6e39a18_f4cc_4edc_a26a_7db29936877e
   binding and unbinding of CTLA4 and CD80-CTLA4 in synapse
137. Reaction_137: CD80 [syn_CD8_C1] + CTLA4_CD80_CTLA4 [syn_CD8_C1] <=> CD80_CTLA4_CD80_CTLA4 [syn_CD8_C1]
   rate = (4 * mw5959b15f_0c06_4ec4_9045_ca73bdde6a89 * mw68475ce7_f37f_4f45_93c4_bae835723bc7 * mwaeb809dc_5db8_46e5_9a48_fc8d26f79227 - mwfb2923d1_e19f_4c41_a0eb_f9ad536091da * mw19486122_4e93_4aec_a839_dac8520ecd0c) * mwe6e39a18_f4cc_4edc_a26a_7db29936877e
   binding and unbinding of CD80 and CTLA4-CD80-CTLA4 in synapse
138. Reaction_138: CD80_CTLA4 [syn_CD8_C1] + CD80 [syn_CD8_C1] <=> CD80_CTLA4_CD80 [syn_CD8_C1]
   rate = (2 * mw5959b15f_0c06_4ec4_9045_ca73bdde6a89 * mw29473982_9e05_41ce_8067_93099d15e3f0 * mw68475ce7_f37f_4f45_93c4_bae835723bc7 - 2 * mwfb2923d1_e19f_4c41_a0eb_f9ad536091da * mw192084cd_a969_49ce_9256_a55260704884) * mwe6e39a18_f4cc_4edc_a26a_7db29936877e
   binding and unbinding of CD80-CTLA4 and CD80 in synapse
139. Reaction_139: CTLA4 [syn_CD8_C1] + CD80_CTLA4_CD80 [syn_CD8_C1] <=> CD80_CTLA4_CD80_CTLA4 [syn_CD8_C1]
   rate = (4 * mw5959b15f_0c06_4ec4_9045_ca73bdde6a89 * mw8db37a24_a197_42f0_ab4b_84b33047bcb5 * mw192084cd_a969_49ce_9256_a55260704884 - mwfb2923d1_e19f_4c41_a0eb_f9ad536091da * mw19486122_4e93_4aec_a839_dac8520ecd0c) * mwe6e39a18_f4cc_4edc_a26a_7db29936877e
   binding and unbinding of CTLA4 and CD80-CTLA4-CD80 in synapse
140. Reaction_140: CTLA4 [syn_CD8_C1] + CD86 [syn_CD8_C1] <=> CD86_CTLA4 [syn_CD8_C1]
   rate = (2 * mwcc1e4773_34c3_46d3_8fc7_8c5b2f486b88 * mw8db37a24_a197_42f0_ab4b_84b33047bcb5 * mwd58f8851_5aa8_4373_b311_cbb9df9ac394 - mw47531365_3c8a_4a27_a2c2_324ab6356ea4 * mwe0c72931_450d_4475_8a0f_fcf5682e3220) * mwe6e39a18_f4cc_4edc_a26a_7db29936877e
   binding and unbinding of CTLA4 and CD86 in synapse
141. Reaction_141: CD86_CTLA4 [syn_CD8_C1] + CD86 [syn_CD8_C1] <=> CD86_CTLA4_CD86 [syn_CD8_C1]
   rate = (mwcc1e4773_34c3_46d3_8fc7_8c5b2f486b88 * mwe0c72931_450d_4475_8a0f_fcf5682e3220 * mwd58f8851_5aa8_4373_b311_cbb9df9ac394 - 2 * mw47531365_3c8a_4a27_a2c2_324ab6356ea4 * mw4ef1ca74_671b_4428_81a2_cbaa6e749fcc) * mwe6e39a18_f4cc_4edc_a26a_7db29936877e
   binding and unbinding of CD86-CTLA4 and CD86 in synapse
142. Reaction_142: CTLA4 [syn_CD8_C1] <=> CTLA4_aCTLA4 [syn_CD8_C1]
   rate = (4 * mw4fcb4ba9_e39a_4ac6_b6cb_274208b57afb * mw8db37a24_a197_42f0_ab4b_84b33047bcb5 * mw57659454_75d8_4d98_8244_6f24231f9752 / mw52dd2792_792c_40bb_87bd_1af4e6d164d7 - mwbae117bd_97e8_4b0b_8836_99c99ee9991a * mwe725d0b2_08dc_4dd0_ad9f_d78ab7a895a4) * mwe6e39a18_f4cc_4edc_a26a_7db29936877e
   binding and unbinding of CTLA4 to aCTLA4 on CD8 surface in synapse
143. Reaction_143: CTLA4_aCTLA4 [syn_CD8_C1] + CTLA4 [syn_CD8_C1] <=> CTLA4_aCTLA4_CTLA4 [syn_CD8_C1]
   rate = (2 * mw384bb85b_e214_4f44_9bfe_6863c6fe235b * mw4fcb4ba9_e39a_4ac6_b6cb_274208b57afb * mw8db37a24_a197_42f0_ab4b_84b33047bcb5 * mwe725d0b2_08dc_4dd0_ad9f_d78ab7a895a4 - 2 * mwbae117bd_97e8_4b0b_8836_99c99ee9991a * mw7d649717_c580_4221_b313_fd92e1834dad) * mwe6e39a18_f4cc_4edc_a26a_7db29936877e
   binding and unbinding of CTLA4 to aCTLA4 on CD8 surface in synapse